Pathway figure: Compartmental Model for Simulating the Gut-Brain Axis in Gastric Function Regulation
Paper: A Compartmental Model for Simulating the Gut-Brain Axis in Gastric Function Regulation. Shannon Q Fernandes, et al. bioRxiv. 2025 Jun 25;NA(NA). PMC12478409, F4

Caption: A) Gut-brain axis schematic: sympathetic and para-sympathetic pathways for gastric function regulation by Udit and Gautron, 2013 [100] B) Compartmental model schematic for sympathetic pathway C) Compartmental model schematic for parasympathetic pathway for gastric function regulation during gastric emptying
